# BZR1 regulon

Organism: Arabidopsis thaliana
Source: ATRM (Arabidopsis Transcriptional Regulatory Map)

Activated targets (3):
- IBH1 (AT2G43060), ILI1 binding bHLH 1: PMID 20009022
- SAUR15 (AT4G38850), SAUR-like auxin-responsive protein family: PMID 17699623
- PRE1 (AT5G39860), basic helix-loop-helix (bHLH) DNA-binding family protein: PMID 20009022

Repressed targets (2):
- DWF4 (AT3G50660), Cytochrome P450 superfamily protein: PMID 17080598, 16699538, 16407451, 17699623
- CPD (AT5G05690), Cytochrome P450 superfamily protein: PMID 17277098, 11970900, 14410118

Regulator gene: AT1G75080, Brassinosteroid signaling positive regulator (BZR1) family protein
